Methylthioninium chloride hydrate (JAN)
KEGG drug D10537
Also called: Methylene blue (TN)

[Properties]
- Formula: C16H18N3S. Cl. xH2O

[Efficacy]
- Antimethemoglobinemic

[Interactions]
- CYP inhibition: CYP1A2, CYP2B6, CYP2C9, CYP2C19

[Class]
- Metabolizing enzyme inhibitor
- DG01634  CYP1A2 inhibitor
- DG02892  CYP2B6 inhibitor
- DG01643  CYP2C9 inhibitor
- DG01933  CYP2C19 inhibitor

[Classification]
- Anatomical Therapeutic Chemical (ATC) classification > V VARIOUS > V03 ALL OTHER THERAPEUTIC PRODUCTS > V03A ALL OTHER THERAPEUTIC PRODUCTS > V03AB Antidotes > V03AB17 Methylthioninium chloride
- Anatomical Therapeutic Chemical (ATC) classification > V VARIOUS > V04 DIAGNOSTIC AGENTS > V04C OTHER DIAGNOSTIC AGENTS > V04CG Tests for gastric secretion > V04CG05 Methylthioninium chloride
- Therapeutic category of drugs in Japan > 3  Agents affecting metabolism > 39  Other agents affecting metabolism > 392  Antidotes > 3929  Others
- Drug groups > Metabolizing enzyme inhibitor > DG01634  CYP1A2 inhibitor > DG01156  Methylthioninium chloride
- Drug groups > Metabolizing enzyme inhibitor > DG02892  CYP2B6 inhibitor > DG01156  Methylthioninium chloride
- Drug groups > Metabolizing enzyme inhibitor > DG01643  CYP2C9 inhibitor > DG01156  Methylthioninium chloride
- Drug groups > Metabolizing enzyme inhibitor > DG01933  CYP2C19 inhibitor > DG01156  Methylthioninium chloride
- New drug approvals in Japan [br08318.html] > Drugs with new active ingredients
- Drug metabolizing enzymes and transporters [br08309.html] > Drug metabolizing enzymes

[Comment]
- Therapeutic category: 3929
- ATC code: V03AB17 V04CG05
- Chemical structure group: DG01156
- Product (DG01156): D02312<US> D10537<JP>

[Cross-references]
- PubChem: 254741499
